Pathway: L-tryptophan degradation via kynurenine pathway
Organism: Pseudomonas aeruginosa (strain ATCC 15692 / DSM 22644 / CIP 104116 / JCM 14847 / LMG 12228 / 1C / PRS 101 / PAO1)

Class: Amino-acid degradation

Sub-pathway: L-kynurenine from L-tryptophan
Step 1 of 2: Tryptophan 2,3-dioxygenase, gene kynA (PA2579), UniProt Q9I0Q7, EC 1.13.11.11
  L-tryptophan + O2 = N-formyl-L-kynurenine [RHEA:24536]
  Cofactors: heme
  Evidence for the pathway: by sequence model
Step 2 of 2: Kynurenine formamidase, gene kynB (PA2081), UniProt Q9I234, EC 3.5.1.9
  N-formyl-L-kynurenine + H2O = L-kynurenine + formate + H(+) [RHEA:13009] PMID:14592712, PMID:24942958
  Cofactors: Zn(2+)
  Evidence for the pathway: curator inference (PMID:14592712)
